# LiuR regulon

Organism: Shewanella sediminis HAW-EB3
Source: RegPrecise 3
Regulator type: Transcription factor
Regulation mode: repressor
Size: 28 genes in 8 operons
Method: comparative genomics reconstruction; positions are relative to the first gene's start codon

Regulated operons:
Operon gltB-gltD
  Site: GTTTACGTAAACGTCAAC at -177 (score 6)
  gltB (Ssed_1126): glutamate synthase, large subunit
  gltD (Ssed_1125): glutamate synthase, small subunit
Operon bkdA1-bkdA2-bkdB
  Site: GTTTACGTTAACGTAATG at -103 (score 6.2)
  bkdA1 (Ssed_2329): 3-methyl-2-oxobutanoate dehydrogenase complex, E1 component, alpha subunit
  bkdA2 (Ssed_2328): 3-methyl-2-oxobutanoate dehydrogenase complex, E1 component, beta subuni
  bkdB (Ssed_2327): 3-methyl-2-oxobutanoate dehydrogenase complex, E2 component
Operon ldh
  Site: CTTTACGTTAACGTAAAG at -173 (score 6.5)
  ldh (Ssed_1877): leucine dehydrogenase
Operon aceB-Ssed_1415
  Site: GTTAACGTAAACGTAACA at -523 (score 5.1)
  aceB (Ssed_1414): malate synthase A
  Ssed_1415: isocitrate lyase
Operon thrA-thrB-thrC
  Site: GCTTACGTTTACGTAACT at -378 (score 5.1)
  thrA (Ssed_1175): aspartate kinase
  thrB (Ssed_1176): homoserine kinase
  thrC (Ssed_1177): threonine synthase
Operon liuR-liuA-liuB-liuC-liuD-liuE-liuF-liuG
  Site: CTTTACCTTTACGTAAAC at -60 (score 6)
  liuR (Ssed_1459): branched chain amino acid metabolism regulator, MerR family
  liuA (Ssed_1458): isovaleryl-CoA dehydrogenase
  liuB (Ssed_1457): 3-methylcrotonyl CoA carboxylase, beta subunit
  liuC (Ssed_1456): methylglutaconyl-CoA hydratase
  liuD (Ssed_1455): methylcrotonyl-CoA carboxylase, biotin-containing subunit
  liuE (Ssed_1454): hydroxymethylglutaryl-CoA lyase
  liuF (Ssed_1453): acetyl-CoA:acetoacetate-CoA transferase, beta subunit
  liuG (Ssed_1452): acetyl-CoA:acetoacetate-CoA transferase, alpha subunit
Operon ivdA-ivdB-ivdC-ivdD-ivdE-ivdF-ivdG
  Site: CTTTACGTTCGCGTAAAC at -122 (score 5.9)
  ivdA (Ssed_1473): 3-ketoacyl-CoA thiolase
  ivdB (Ssed_1474): methylmalonate-semialdehyde dehydrogenase
  ivdC (Ssed_1475): branched-chain acyl-CoA dehydrogenase
  ivdD (Ssed_1476): enoyl-CoA hydratase
  ivdE (Ssed_1477): 3-hydroxyisobutyryl-CoA hydrolase
  ivdF (Ssed_1478): 3-hydroxyisobutyrate dehydrogenase
  ivdG (Ssed_1479): 3-hydroxyacyl-CoA dehydrogenase
Operon etfB-etfA
  Site: GTTGACGTTAACGTTAAC at -96 (score 5.7)
  etfB (Ssed_1445): electron transfer flavoprotein, beta subunit
  etfA (Ssed_1446): electron transfer flavoprotein, alpha subunit

Biological process: Branched-chain amino acid degradation
Regulator family: MerR
Regulator locus tag: Ssed_1459
Regulog: LiuR - Shewanellaceae
